germacrene biosynthesis (MetaCyc pathway; reactions matched in BKMS-react)

1. (2E,6E)-farnesyl diphosphate = germacrene C + diphosphate
   enzyme: germacrene C synthase (EC 4.2.3.60)
   note: natural substrates
   ids: MetaCyc RXN-8561; BRENDA BR49430
2. (2E,6E)-farnesyl diphosphate = (E,E)-germacrene B + diphosphate
   enzyme: (E,E)-germacrene B synthase (EC 4.2.3.71)
   note: natural substrates
   ids: KEGG R08545; MetaCyc RXN-8553; BRENDA BR49554,BS415845
3. (2E,6E)-farnesyl diphosphate = (-)-germacrene D + diphosphate
   enzyme: (-)-germacrene D synthase (EC 4.2.3.75)
   note: natural substrates
   ids: KEGG R07648; MetaCyc RXN-8562; BRENDA BR49645
4. (2E,6E)-farnesyl diphosphate = (+)-germacrene D + diphosphate
   enzyme: (+)-germacrene D synthase (EC 4.2.3.77)
   note: natural substrates
   ids: MetaCyc RXN-8939; BRENDA BR49647
5. (2E,6E)-farnesyl diphosphate = (+)-(R)-gemacrene A + diphosphate
   enzyme: germacrene-A synthase (EC 4.2.3.23); aristolochene synthase (EC 4.2.3.9)
   note: natural substrates
   ids: KEGG R07649; MetaCyc RXN-11527; SABIO-RK 15408; BRENDA BR50766,BS378383
Gene names in square brackets are Swiss-Prot proteins with that EC number.